EC 1.1.1.41: isocitrate dehydrogenase (NAD+) (BRENDA) (part 3 of 6)

Protein in Ostreococcus tauri: studied in [Tang 2015]
Natural substrates and products in Ostreococcus tauri: isocitrate + NAD+ -> 2-oxoglutarate + CO2 + NADH + H+ [Tang 2015]
Substrates and products in Ostreococcus tauri: DL-isocitrate + NAD+ -> 2-oxoglutarate + CO2 + NADH [Tang 2015]; DL-isocitrate + NADP+ -> 2-oxoglutarate + CO2 + NADPH (very low activity) [Tang 2015]
Cofactors in Ostreococcus tauri: in the presence of Mn2+ and Mg2+, OtIDH displays 42fold and 51fold preference for NAD+ over NADP+, respectively [Tang 2015]; NAD+ (specific for) [Tang 2015]
Metals and ions in Ostreococcus tauri: Mg2+ (activates) [Tang 2015]; Mn2+ (activates) [Tang 2015]
Inhibitors (-) in Ostreococcus tauri: 2-oxoglutarate (strong inhibition at 10 mM) [Tang 2015]; ATP (strong inhibition at 10 mM) [Tang 2015]; no inhibition by NADPH and citrate [Tang 2015]; NADH (comptitive with respect to NAD+) [Tang 2015]
Ki in Ostreococcus tauri: 0.14 mM for NADH (pH 7.6, temperature not specified in the publication, His6-tagged recombinant wild-type enzyme) [Tang 2015]
KM in Ostreococcus tauri: OtIDH exhibits a sigmoidal kinetic behavior in response to isocitrate unlike other homodimeric enzyme homologues, and a remarkably high affinity for isocitrate unlike other heterooligomeric enzyme homologues [Tang 2015]; 0.0139 mM for NADP+ (pH 7.6, temperature not specified in the publication, His6-tagged recombinant mutant D344R/M345H, with Mn2+) [Tang 2015]; 0.067 mM for NADP+ (pH 7.6, temperature not specified in the publication, His6-tagged recombinant mutant D344R, with Mn2+) [Tang 2015]; 0.226 mM for NAD+ (pH 7.6, temperature not specified in the publication, His6-tagged recombinant wild-type enzyme, with Mn2+) [Tang 2015]; 0.265 mM for NAD+ (pH 7.6, temperature not specified in the publication, His6-tagged recombinant wild-type enzyme, with Mg2+) [Tang 2015]; 0.738 mM for NAD+ (pH 7.6, temperature not specified in the publication, His6-tagged recombinant mutant D344R, with Mn2+) [Tang 2015]; 3.354 mM for NADP+ (pH 7.6, temperature not specified in the publication, His6-tagged recombinant wild-type enzyme, with Mg2+) [Tang 2015]; 4.314 mM for NADP+ (pH 7.6, temperature not specified in the publication, His6-tagged recombinant wild-type enzyme, with Mn2+) [Tang 2015]; 20.65 mM for NAD+ (pH 7.6, temperature not specified in the publication, His6-tagged recombinant mutant D344R/M345H, with Mn2+) [Tang 2015]
kcat in Ostreococcus tauri: 3.9 s-1 for NADP+ (pH 7.6, temperature not specified in the publication, His6-tagged recombinant mutant D344R/M345H, with Mn2+) [Tang 2015]; 17 s-1 for NADP+ (pH 7.6, temperature not specified in the publication, His6-tagged recombinant wild-type enzyme, with Mg2+) [Tang 2015]; 41 s-1 for NAD+ (pH 7.6, temperature not specified in the publication, His6-tagged recombinant mutant D344R, with Mn2+) [Tang 2015]; 46 s-1 for NADP+ (pH 7.6, temperature not specified in the publication, His6-tagged recombinant wild-type enzyme, with Mn2+) [Tang 2015]; 56 s-1 for NADP+ (pH 7.6, temperature not specified in the publication, His6-tagged recombinant mutant D344R, with Mn2+) [Tang 2015]; 59 s-1 for NAD+ (pH 7.6, temperature not specified in the publication, His6-tagged recombinant wild-type enzyme, with Mg2+) [Tang 2015]; 80.9 s-1 for NAD+ (pH 7.6, temperature not specified in the publication, His6-tagged recombinant mutant D344R/M345H, with Mn2+) [Tang 2015]; 115 s-1 for NAD+ (pH 7.6, temperature not specified in the publication, His6-tagged recombinant wild-type enzyme, with Mn2+) [Tang 2015]
kcat/KM in Ostreococcus tauri: 3.9 mM-1 s-1 for NAD+ (pH 7.6, temperature not specified in the publication, His6-tagged recombinant mutant D344R/M345H, with Mn2+) [Tang 2015]; 5.1 mM-1 s-1 for NADP+ (pH 7.6, temperature not specified in the publication, His6-tagged recombinant wild-type enzyme, with Mg2+) [Tang 2015]; 10.7 mM-1 s-1 for NADP+ (pH 7.6, temperature not specified in the publication, His6-tagged recombinant wild-type enzyme, with Mn2+) [Tang 2015]; 55.6 mM-1 s-1 for NAD+ (pH 7.6, temperature not specified in the publication, His6-tagged recombinant mutant D344R, with Mn2+) [Tang 2015]; 261 mM-1 s-1 for NAD+ (pH 7.6, temperature not specified in the publication, His6-tagged recombinant wild-type enzyme, with Mg2+) [Tang 2015]; 281 mM-1 s-1 for NADP+ (pH 7.6, temperature not specified in the publication, His6-tagged recombinant mutant D344R/M345H, with Mn2+) [Tang 2015]; 434 mM-1 s-1 for NAD+ (pH 7.6, temperature not specified in the publication, His6-tagged recombinant wild-type enzyme, with Mn2+) [Tang 2015]; 836 mM-1 s-1 for NADP+ (pH 7.6, temperature not specified in the publication, His6-tagged recombinant mutant D344R, with Mn2+) [Tang 2015]
Function in Ostreococcus tauri: evolution (OtIDH may be an ancestral form of type II IDHs (all other reported members are NADP+-linked enzymes) and may have evolved into NADP+-dependent IDH for adaptation to the increased demand of NADPH under carbon starvation) [Tang 2015]; metabolism (NAD-IDH is a key enzyme in the Krebs cycle) [Tang 2015]; structure homology modelling, overview. Residue Asp344 is clearly a major determinant of coenzyme specificity in OtIDH and residue Met345 plays critical role in NAD+ recognition and binding [Tang 2015]
Localisation in Ostreococcus tauri: mitochondrion (resticted to) [Tang 2015]
Variants in Ostreococcus tauri: D344R (site-directed mutagenesis, the mutant enzyme retains their native dimeric structure, and the mutant displays a 15fold preference for NADP+ over NAD+ compared to the wild-type enzyme) [Tang 2015]; D344R/M345H (site-directed mutagenesis, the mutant enzyme retains their native dimeric structure, the mutant displays a 72fold preference for NADP+ over NAD+ compared to the wild-type enzyme) [Tang 2015]; the enzyme's coenzyme specificity can be completely converted from NAD+ (ancient trait) to NADP+ (adaptive trait) by rational mutagenesis based on the evolutionary trace. Residues D344 and M345 are the determinants of NAD+ specificity [Tang 2015]
Subunits in Ostreococcus tauri: homodimer (2 * 47000-49000, recombinant His6-tagged enzyme, SDS-PAGE, 2 * 46700, about, sequence calculation) [Tang 2015]; comparative protein structure modeling using the mature OtIDH protein sequence, overview [Tang 2015]
Molecular weight in Ostreococcus tauri: 46700 Da [Tang 2015]; 93000 Da (about, sequence calculation) [Tang 2015]; 108000 Da (recombinant His6-tagged enzyme, gel filtration) [Tang 2015]
pH optimum in Ostreococcus tauri: 7.6 (assay at) [Tang 2015]
Cloning in Ostreococcus tauri: DNA and amino acid sequence determination and analysis, phylogenetic tree, recombinant expression of His6-tagged wild-type and mutant enzymes in Escherichia coli strain Rosetta (DE3) [Tang 2015]
Purification in Ostreococcus tauri: recombinant His6-tagged wild-type and mutant enzymes from Escherichia coli strain Rosetta (DE3) by Co2+ affinity chromatography [Tang 2015]
Names used in Ostreococcus tauri: homodimeric NAD+-linked isocitrate dehydrogenase [Tang 2015]; NAD+-dependent isocitrate dehydrogenase [Tang 2015]; NAD-IDH [Tang 2015]; OtIDH [Tang 2015]

Protein in Campylobacter concisus: studied in [Wang 2019]
Natural substrates and products in Campylobacter concisus: isocitrate + NAD+ -> 2-oxoglutarate + CO2 + NADH + H+ [Wang 2019]
Substrates and products in Campylobacter concisus: isocitrate + NADP+ -> 2-oxoglutarate + CO2 + NADPH + H+ (the enzyme has weak activity with NADP+) [Wang 2019]
Cofactors in Campylobacter concisus: NAD+ (the recombinant enzyme has a significant high coenzyme preference for NAD+) [Wang 2019]
Metals and ions in Campylobacter concisus: Mg2+ (Mg2+ can take the place of Mn2+ with 44.8% eficiency. Mg2+ promotes 94% activity in the presence of Mn2+. 2 mM used in assay conditions) [Wang 2019]; Mn2+ (100% activity, 2 mM used in assay conditions) [Wang 2019]; in the presence of either Mn2+ or Mg2+, neither K+ nor Na+ affects enzyme activity [Wang 2019]
Activators (+) in Campylobacter concisus: citrate (110% activity at 2 mM) [Wang 2019]
Inhibitors (-) in Campylobacter concisus: 2-oxoglutarate (complete inhibition at 10 mM) [Wang 2019]; ADP (85% residual activity at 2 mM) [Wang 2019]; AMP (79% residual activity at 2 mM) [Wang 2019]; ATP (68% residual activity at 2 mM) [Wang 2019]; Ca2+ (1.9% residual activity at 2 mM) [Wang 2019]; cis-aconitate (91% residual activity at 2 mM) [Wang 2019]; Co2+ (8.7% residual activity at 2 mM) [Wang 2019]; Cu2+ (1.3% residual activity at 2 mM) [Wang 2019]; fumarate (96% residual activity at 2 mM) [Wang 2019]; K+ (1.7% residual activity at 2 mM) [Wang 2019]; L-glutamate (90% residual activity at 2 mM) [Wang 2019]; L-glutamine (96% residual activity at 2 mM) [Wang 2019]; not influenced by pyruvate and malate [Wang 2019]; Na+ (3.2% residual activity at 2 mM) [Wang 2019]; Ni2+ (4.4% residual activity at 2 mM) [Wang 2019]; oxaloacetate (98% residual activity at 2 mM) [Wang 2019]; succinate (95% residual activity at 2 mM) [Wang 2019]; Zn2+ (0.4% residual activity at 2 mM) [Wang 2019]
KM in Campylobacter concisus: 0.031 mM for isocitrate (mutant enzyme L580H/L591R/A640R, at pH 7.5 and 25°C) [Wang 2019]; 0.038 mM for isocitrate (wild type enzyme, at pH 7.5 and 25°C) [Wang 2019]; 0.088 mM for NAD+ (wild type enzyme, at pH 7.5 and 25°C) [Wang 2019]; 0.207 mM for NADP+ (mutant enzyme L580H/L591R/A640R, at pH 7.5 and 25°C) [Wang 2019]; 4.3 mM for NADP+ (wild type enzyme, at pH 7.5 and 25°C) [Wang 2019]; 4.5 mM for NAD+ (mutant enzyme L580H/L591R/A640R, at pH 7.5 and 25°C) [Wang 2019]
kcat in Campylobacter concisus: 33 s-1 for NADP+ (wild type enzyme, at pH 7.5 and 25°C) [Wang 2019]; 37 s-1 for isocitrate (mutant enzyme L580H/L591R/A640R, at pH 7.5 and 25°C) [Wang 2019]; 43 s-1 for NADP+ (mutant enzyme L580H/L591R/A640R, at pH 7.5 and 25°C) [Wang 2019]; 78 s-1 for NAD+ (wild type enzyme, at pH 7.5 and 25°C) [Wang 2019]; 79 s-1 for NAD+ (mutant enzyme L580H/L591R/A640R, at pH 7.5 and 25°C) [Wang 2019]; 85 s-1 for isocitrate (wild type enzyme, at pH 7.5 and 25°C) [Wang 2019]
kcat/KM in Campylobacter concisus: 7.7 mM-1 s-1 for NADP+ (wild type enzyme, at pH 7.5 and 25°C) [Wang 2019]; 17.7 mM-1 s-1 for NAD+ (mutant enzyme L580H/L591R/A640R, at pH 7.5 and 25°C) [Wang 2019]; 208 mM-1 s-1 for NADP+ (mutant enzyme L580H/L591R/A640R, at pH 7.5 and 25°C) [Wang 2019]; 886 mM-1 s-1 for NAD+ (wild type enzyme, at pH 7.5 and 25°C) [Wang 2019]; 1200 mM-1 s-1 for isocitrate (mutant enzyme L580H/L591R/A640R, at pH 7.5 and 25°C) [Wang 2019]; 2200 mM-1 s-1 for isocitrate (wild type enzyme, at pH 7.5 and 25°C) [Wang 2019]
Specific activity in Campylobacter concisus: 3.3 µmol/min/mg (wild type enzyme, with NADP+ as cosubstrate, at pH 7.5 and 25°C) [Wang 2019]; 49.3 µmol/min/mg (wild type enzyme, with NAD+ as cosubstrate, at pH 7.5 and 25°C) [Wang 2019]
Variants in Campylobacter concisus: L580H/L591R/A640R (the mutant has a 21fold lower Km value for NADP+ when compared to the original enzyme. The turnover rate (kcat) towards isocitrate of the mutant is reduced by more than 50% as compared to the wild type enzyme and even though the mutant is capable of using NADP+ for catalysis, ist catalytic efficiency (kcat/Km) for isocitrate is relatively low, being half of that for the wild type enzyme as using NAD+) [Wang 2019]
Subunits in Campylobacter concisus: monomer (1 * 80000, His6-tagged recombinant enzyme, SDS-PAGE) [Wang 2019]; monomer (1 * 81000, calculated from amino acid sequence) [Wang 2019]
pH optimum in Campylobacter concisus: 7.5 [Wang 2019]
pH range in Campylobacter concisus: 6.5-8 (more than 60% activity between pH 6.5 and 8.0) [Wang 2019]
Temperature optimum in Campylobacter concisus: 55 °C [Wang 2019]
Temperature range in Campylobacter concisus: 45-60 °C (more than 60% activity between 45 and 60°C) [Wang 2019]
Thermal stability in Campylobacter concisus: 45-47 °C (the enzyme is stable below 45°C. The activity of the enzyme drops quickly above 45°C. Incubation at 47°C for 20 min causes 54% and 51% loss of activity with Mn2+ or Mg2+, respectively) [Wang 2019]
Cloning in Campylobacter concisus: expressed in Escherichia coli Rosetta(DE3) cells [Wang 2019]
Purification in Campylobacter concisus: TALON metal affinity resin column chromatography [Wang 2019]
Names used in Campylobacter concisus: IDH [Wang 2019]

Protein in Xylella fastidiosa: studied in [Lv 2018]
Natural substrates and products in Xylella fastidiosa: isocitrate + NAD+ -> 2-oxoglutarate + CO2 + NADH + H+ [Lv 2018]
Substrates and products in Xylella fastidiosa: isocitrate + NADP+ -> 2-oxoglutarate + CO2 + NADPH + H+ [Lv 2018]
Cofactors in Xylella fastidiosa: NAD+ (the enzyme displays 206fold preferences for NAD+ over NADP+) [Lv 2018]
Metals and ions in Xylella fastidiosa: Mg2+ (Mg2+ is the most favored divalent cation. Mg2+ can be largely replaced by Mn2+ (69.2% activity). 2 mM is used in assay conditions) [Lv 2018]
Inhibitors (-) in Xylella fastidiosa: Ca2+ (7.9% residual activity at 2 mM) [Lv 2018]; Co2+ (5.2% residual activity at 2 mM) [Lv 2018]; Cu2+ (complete inhibition at 2 mM) [Lv 2018]; K+ (complete inhibition at 2 mM) [Lv 2018]; Na+ (complete inhibition at 2 mM) [Lv 2018]; Ni2+ (complete inhibition at 2 mM) [Lv 2018]; Zn2+ (complete inhibition at 2 mM) [Lv 2018]
KM in Xylella fastidiosa: 0.031 mM for NADP+ (mutant enzymeD268K/I269Y/A275V, at pH 8.0 and 25°C) [Lv 2018]; 0.087 mM for NADP+ (mutant enzyme D268K/I269Y, at pH 8.0 and 25°C) [Lv 2018]; 0.101 mM for NADP+ (mutant enzyme D268K, at pH 8.0 and 25°C) [Lv 2018]; 0.121 mM for NAD+ (wild type enzyme, at pH 8.0 and 25°C) [Lv 2018]; 0.384 mM for NAD+ (mutant enzyme D268K, at pH 8.0 and 25°C) [Lv 2018]; 2.339 mM for NADP+ (wild type enzyme, at pH 8.0 and 25°C) [Lv 2018]; 3.15 mM for NAD+ (mutant enzymeD268K/I269Y/A275V, at pH 8.0 and 25°C) [Lv 2018]; 4.413 mM for NAD+ (mutant enzyme D268K/I269Y, at pH 8.0 and 25°C) [Lv 2018]
kcat in Xylella fastidiosa: 6.1 s-1 for NADP+ (wild type enzyme, at pH 8.0 and 25°C) [Lv 2018]; 6.9 s-1 for NADP+ (mutant enzymeD268K/I269Y/A275V, at pH 8.0 and 25°C) [Lv 2018]; 11.8 s-1 for NAD+ (mutant enzymeD268K/I269Y/A275V, at pH 8.0 and 25°C) [Lv 2018]; 30.4 s-1 for NADP+ (mutant enzyme D268K/I269Y, at pH 8.0 and 25°C) [Lv 2018]; 37.3 s-1 for NAD+ (mutant enzyme D268K/I269Y, at pH 8.0 and 25°C) [Lv 2018]; 38.5 s-1 for NADP+ (mutant enzyme D268K, at pH 8.0 and 25°C) [Lv 2018]; 52.8 s-1 for NAD+ (mutant enzyme D268K, at pH 8.0 and 25°C) [Lv 2018]; 74.6 s-1 for NAD+ (wild type enzyme, at pH 8.0 and 25°C) [Lv 2018]
kcat/KM in Xylella fastidiosa: 3 mM-1 s-1 for NADP+ (wild type enzyme, at pH 8.0 and 25°C) [Lv 2018]; 4 mM-1 s-1 for NAD+ (mutant enzymeD268K/I269Y/A275V, at pH 8.0 and 25°C) [Lv 2018]; 8 mM-1 s-1 for NAD+ (mutant enzyme D268K/I269Y, at pH 8.0 and 25°C) [Lv 2018]; 138 mM-1 s-1 for NAD+ (mutant enzyme D268K, at pH 8.0 and 25°C) [Lv 2018]; 223 mM-1 s-1 for NADP+ (mutant enzymeD268K/I269Y/A275V, at pH 8.0 and 25°C) [Lv 2018]; 349 mM-1 s-1 for NADP+ (mutant enzyme D268K/I269Y, at pH 8.0 and 25°C) [Lv 2018]; 381 mM-1 s-1 for NADP+ (mutant enzyme D268K, at pH 8.0 and 25°C) [Lv 2018]; 617 mM-1 s-1 for NAD+ (wild type enzyme, at pH 8.0 and 25°C) [Lv 2018]
Specific activity in Xylella fastidiosa: 6.3 µmol/min/mg (with NADP+ as cosubstrate, at pH 8.0 and 25°C) [Lv 2018]; 96.8 µmol/min/mg (with NAD+ as cosubstrate, at pH 8.0 and 25°C) [Lv 2018]
Variants in Xylella fastidiosa: D268K (the coenzyme specificity of the mutant is switched from NAD+ to NADP+) [Lv 2018]; D268K/I269Y (the coenzyme specificity of the mutant is switched from NAD+ to NADP+) [Lv 2018]; D268K/I269Y/A275V (the coenzyme specificity of the mutant is switched from NAD+ to NADP+) [Lv 2018]
Subunits in Xylella fastidiosa: homodimer (2 * 38000, SDS-PAGE) [Lv 2018]
Molecular weight in Xylella fastidiosa: 75500 Da (MALDI-TOF mass spectrometry) [Lv 2018]
pH optimum in Xylella fastidiosa: 8-9 (the enzyme retains more than 95% activity at pH 8.0-9.0 with Mg2+) [Lv 2018]
Temperature optimum in Xylella fastidiosa: 55 °C [Lv 2018]
Thermal stability in Xylella fastidiosa: 40-47 °C (the enzyme is stable below 40°C and half of its activity is lost after incubation at 47°C for 20 min) [Lv 2018]
Cloning in Xylella fastidiosa: expressed in Escherichia coli Rosetta(DE3) cells [Lv 2018]
Purification in Xylella fastidiosa: metal affinity resin column chromatography [Lv 2018]
Names used in Xylella fastidiosa: NAD+-dependent IDH [Lv 2018]; NADH-IDH [Lv 2018]

Protein in Pisum sativum: pea [Plaut 1963]; studied in [McIntosh 1997, Pinheiro de Carvalho 2003]; cv. 294 040 Märgärt Kelvedon Wonder [Igamberdiev 2003]
Natural substrates and products in Pisum sativum: isocitrate + NAD+ -> 2-oxoglutarate + CO2 + NADH + H+ [Plaut 1963, McIntosh 1997, Pinheiro de Carvalho 2003]; isocitrate + NAD+ => 2-oxoglutarate + CO2 + NADH + H+ (pyridine nucleotide contents in mitochondria and cytosol, regulation, overview) [Igamberdiev 2003]
Substrates and products in Pisum sativum: threo-Ds-isocitrate + NAD+ => 2-oxoglutarate + CO2 + NADH [Igamberdiev 2003]
Cofactors in Pisum sativum: NAD+ [Plaut 1963, McIntosh 1997]; NAD+ (specific for) [Igamberdiev 2003, Pinheiro de Carvalho 2003]
Metals and ions in Pisum sativum: Mg2+ [Plaut 1963, McIntosh 1997]; Mn2+ (requires divalent cations) [Plaut 1963, McIntosh 1997]; Mn2+ [Igamberdiev 2003, Pinheiro de Carvalho 2003]
Activators (+) in Pisum sativum: the enzyme is not affected by NADP+, HCO3-, and 2-oxoglutarate [Igamberdiev 2003]
Inhibitors (-) in Pisum sativum: CN- [Plaut 1963]; NADH (competitive inhibitor) [McIntosh 1997]; the enzyme is not affected by NADP+, HCO3-, and 2-oxoglutarate [Igamberdiev 2003]; NADH (competitive) [Igamberdiev 2003]; NADPH (noncompetitive) [Igamberdiev 2003]; gamma-aminobutyric acid (slight inhibition) [Pinheiro de Carvalho 2003]; glutamate (slight inhibition) [Pinheiro de Carvalho 2003]; succinate (slight inhibition) [Pinheiro de Carvalho 2003]; Succinic semialdehyde (slight inhibition) [Pinheiro de Carvalho 2003]
Ki in Pisum sativum: 0.18 mM for NADH (pH 7.5) [Igamberdiev 2003]; 0.26 mM for NADPH (pH 7.5) [Igamberdiev 2003]
KM in Pisum sativum: 0.33 mM for NAD+ (membrane-associated ICDH) [McIntosh 1997]; 0.12 mM for isocitrate (pH 7.5) [Igamberdiev 2003]; 0.2 mM for NAD+ (pH 7.5) [Igamberdiev 2003]
Specific activity in Pisum sativum: 0.084 µmol/min/mg (mitochondria from green leaves, forward reaction) [Igamberdiev 2003]; 0.096 µmol/min/mg (mitochondria from etiolated leaves, forward reaction) [Igamberdiev 2003]; 1.7 µmol/min/mg [Pinheiro de Carvalho 2003]
Localisation in Pisum sativum: mitochondrion [Plaut 1963, McIntosh 1997, Igamberdiev 2003]; mitochondrion (exclusively) [Pinheiro de Carvalho 2003]
Source tissue in Pisum sativum: leaf (green and etiolated) [Igamberdiev 2003]; leaf [Pinheiro de Carvalho 2003]
Molecular weight in Pisum sativum: 320000 Da (gel filtration) [McIntosh 1997]
pH optimum in Pisum sativum: 7.5 [Plaut 1963, McIntosh 1997, Igamberdiev 2003]
pH range in Pisum sativum: 6.5-8.5 [Plaut 1963]
Temperature optimum in Pisum sativum: 25 °C (assay at) [Pinheiro de Carvalho 2003]
Storage in Pisum sativum: 4°C, glycerol 20%, 35-40% of original activity after 96 h, membrane-associated ICDH [McIntosh 1997]; -80°C, partially purified enzyme, several months, stable [Igamberdiev 2003]
Purification in Pisum sativum: partially by mitochondrion isolation in a Percoll gradient, and ammonium sulfate precipitation in the 60-80% fraction, DEAE cellulose chromatography, and desalting [Igamberdiev 2003]
Names used in Pisum sativum: NAD+-dependent ICDH [Igamberdiev 2003]; NAD-dependent isocitrate dehydrogenase [Igamberdiev 2003]; NAD-ICDH [Igamberdiev 2003, Pinheiro de Carvalho 2003]; NAD-isocitrate dehydrogenase [Pinheiro de Carvalho 2003]

Protein in Phaeodactylum tricornutum: studied in [Huang 2020]
Natural substrates and products in Phaeodactylum tricornutum: isocitrate + NAD+ -> 2-oxoglutarate + CO2 + NADH + H+ [Huang 2020]
Substrates and products in Phaeodactylum tricornutum: the enzyme has no detectable activity with NADP+ [Huang 2020]
Cofactors in Phaeodactylum tricornutum: NAD+ [Huang 2020]
Metals and ions in Phaeodactylum tricornutum: Mg2+ (2 mM used in assay conditions) [Huang 2020]; Mn2+ (2 mM used in assay conditions) [Huang 2020]
Activators (+) in Phaeodactylum tricornutum: citrate (106.29% activity at 1 mM) [Huang 2020]
Inhibitors (-) in Phaeodactylum tricornutum: ADP (86.63% residual activity at 1 mM) [Huang 2020]; AMP (97.88% residual activity at 1 mM) [Huang 2020]; ATP (88.7% residual activity at 1 mM) [Huang 2020]; Ca2+ (3.87% residual activity at 2 mM) [Huang 2020]; Co2+ (5.96% residual activity at 2 mM) [Huang 2020]; Cu2+ (5.76% residual activity at 2 mM) [Huang 2020]; K+ (4.12% residual activity at 2 mM) [Huang 2020]; Li+ (5.15% residual activity at 2 mM) [Huang 2020]; not inhibited by 2-oxoglutarate [Huang 2020]; Na+ (4.66% residual activity at 2 mM) [Huang 2020]; NADH (competitive inhibitor) [Huang 2020]; Ni2+ (1.6% residual activity at 2 mM) [Huang 2020]
Ki in Phaeodactylum tricornutum: 0.45 mM for NADH (at pH 8.0 and 25°C) [Huang 2020]
KM in Phaeodactylum tricornutum: 0.903 mM for NAD+ (in the presence of Mg2+, at pH 8.0 and 25°C) [Huang 2020]; 1.1325 mM for NAD+ (in the presence of Mn2+, at pH 8.0 and 25°C) [Huang 2020]
kcat in Phaeodactylum tricornutum: 79 s-1 for NAD+ (in the presence of Mg2+, at pH 8.0 and 25°C) [Huang 2020]; 180.5 s-1 for NAD+ (in the presence of Mn2+, at pH 8.0 and 25°C) [Huang 2020]
kcat/KM in Phaeodactylum tricornutum: 90 mM-1 s-1 for NAD+ (in the presence of Mg2+, at pH 8.0 and 25°C) [Huang 2020]; 160 mM-1 s-1 for NAD+ (in the presence of Mn2+, at pH 8.0 and 25°C) [Huang 2020]
Specific activity in Phaeodactylum tricornutum: 78 µmol/min/mg (mutant enzyme D459A/N461A/D463A/F465A, in the presence of Mn2+, at pH 8.0 and 25°C) [Huang 2020]; 87.1 µmol/min/mg (wild type enzyme, in the presence of Mn2+, at pH 8.0 and 25°C) [Huang 2020]
Variants in Phaeodactylum tricornutum: D459A/N461A/D463A/F465A (the mutant maintains comparable specific activity to that of wild type enzyme) [Huang 2020]; IDH1-EF (the mutant without the EF-hand domain (deleted Gln424-Val495 in a total of 72 residues) completely lost its catalytic activity) [Huang 2020]
Subunits in Phaeodactylum tricornutum: homodimer (2 * 55000, His6-tagged enzyme, SDS-PAGE) [Huang 2020]; homodimer (2 * 55100, calculated from amino acid sequence) [Huang 2020]
Molecular weight in Phaeodactylum tricornutum: 110000 Da (gel filtration) [Huang 2020]
pH optimum in Phaeodactylum tricornutum: 8 (with Mn2+) [Huang 2020]; 8.8 (with Mg2+) [Huang 2020]
Temperature optimum in Phaeodactylum tricornutum: 30 °C (with Mn2+) [Huang 2020]; 35 °C (with Mg2+) [Huang 2020]
Thermal stability in Phaeodactylum tricornutum: 28-35 °C (the enzyme is stable below 28°C, but rapidly loses activity above 30°C, and 60% activity remains after a 20 min incubation at 35°C) [Huang 2020]
Crystal structure in Phaeodactylum tricornutum: sitting drop vapor diffusion method, using 200 mM NaCl, 100 mM sodium HEPES (pH 7.5), and 25% (w/v) PEG 4000 [Huang 2020]
Cloning in Phaeodactylum tricornutum: expressed in Escherichia coli Rosetta (DE3) cells [Huang 2020]
Purification in Phaeodactylum tricornutum: Co2+ affinity column chromatography [Huang 2020]
Names used in Phaeodactylum tricornutum: IDH1 [Huang 2020]; NAD+-dependent isocitrate dehydrogenase [Huang 2020]; NAD-IDH [Huang 2020]

Protein in Ostreococcus sp. 'lucimarinus': OSTLU_29641 (A4SBK5) [Wang 2015]
Natural substrates and products in Ostreococcus sp. 'lucimarinus': isocitrate + NAD+ -> 2-oxoglutarate + CO2 + NADH + H+ [Wang 2015]
Substrates and products in Ostreococcus sp. 'lucimarinus': isocitrate + NADP+ -> 2-oxoglutarate + CO2 + NADPH + H+ (very low activity) [Wang 2015]
Cofactors in Ostreococcus sp. 'lucimarinus': NAD+ (specific for, the enzyme displays 99fold preference for NAD+ over NADP+) [Wang 2015]; NAD+ (specific for, the enzyme displays 99fold preference for NAD+ over NADP+. Putative coenzyme discriminating amino acids residues are Asp326 and Met327 in OlIDH) [Wang 2015]
Metals and ions in Ostreococcus sp. 'lucimarinus': Ca2+ (activates, 13.6% activity compared to Mg2+ for OlIDH) [Wang 2015]; Mg2+ (activates, 68.6% activity compared to Mg2+ for OlIDH) [Wang 2015]; Mn2+ (activates, Mn2+ is the most favorable cation for OlIDH) [Wang 2015]; divalent cations are required for activity, low or poor activation by Co2+, Ni2+, K+, Na+, and Li+ [Wang 2015]; Rb+ (activates, 11.0% activity compared to Mg2+ for OlIDH) [Wang 2015]
Inhibitors (-) in Ostreococcus sp. 'lucimarinus': Cu2+ (complete inhibition at 2 mM) [Wang 2015]; Zn2+ (complete inhibition at 2 mM) [Wang 2015]
KM in Ostreococcus sp. 'lucimarinus': 0.0082 mM for NADP+ (pH 75, 25°C, recombinant His6-tagged mutant D326R/M327H) [Wang 2015]; 0.136 mM for NAD+ (pH 75, 25°C, recombinant His6-tagged enzyme) [Wang 2015]; 2.211 mM for NADP+ (pH 75, 25°C, recombinant His6-tagged enzyme) [Wang 2015]; 2.948 mM for NAD+ (pH 75, 25°C, recombinant His6-tagged mutant D326R/M327H) [Wang 2015]
kcat in Ostreococcus sp. 'lucimarinus': 1.8 s-1 for NADP+ (pH 75, 25°C, recombinant His6-tagged mutant D326R/M327H) [Wang 2015]; 10 s-1 for NADP+ (pH 75, 25°C, recombinant His6-tagged enzyme) [Wang 2015]; 29.1 s-1 for NAD+ (pH 75, 25°C, recombinant His6-tagged mutant D326R/M327H) [Wang 2015]; 60.6 s-1 for NAD+ (pH 75, 25°C, recombinant His6-tagged enzyme) [Wang 2015]
kcat/KM in Ostreococcus sp. 'lucimarinus': 4.5 mM-1 s-1 for NADP+ (pH 75, 25°C, recombinant His6-tagged enzyme) [Wang 2015]; 10 mM-1 s-1 for NAD+ (pH 75, 25°C, recombinant His6-tagged mutant D326R/M327H) [Wang 2015]; 220 mM-1 s-1 for NADP+ (pH 75, 25°C, recombinant His6-tagged mutant D326R/M327H) [Wang 2015]; 444 mM-1 s-1 for NAD+ (pH 75, 25°C, recombinant His6-tagged enzyme) [Wang 2015]
Specific activity in Ostreococcus sp. 'lucimarinus': 3.8 µmol/min/mg (purified recombinant His6-tagged enzyme, pH 7.5, 25°C, with NADP+) [Wang 2015]; 72.3 µmol/min/mg (purified recombinant His6-tagged enzyme, pH 7.5, 25°C, with NAD+) [Wang 2015]
Function in Ostreococcus sp. 'lucimarinus': evolution (evolutionary relationships of IDHs, overview) [Wang 2015]; evolution (evolutionary relationships of IDHs, overview. The enzyme belongs to the IDH enzyme family and is clustered into a unique clade among the type II subfamily) [Wang 2015]; metabolism (NAD-IDH is a key enzyme in the tricarboxylic acid cycle. It catalyzes the oxidative decarboxylation of isocitrate to 2-oxoglutarate and CO2, which is accompanied by the reduction of NAD+ to NADH. The IDH reaction provides organisms with not only energy but also biosynthetic precursors, such as 2-oxoglutarate, for metabolism) [Wang 2015]
Variants in Ostreococcus sp. 'lucimarinus': D326R/M327H (site-directed mutagenesis, the coenzyme specificity of the mutant CaIDH Asp326/Met327 is completely reversed from NAD+ to NADP+) [Wang 2015]; D326X/M327X (site-directed mutagenesis, the coenzyme specificity of the mutant OlIDH R326H327 is completely reversed from NAD+ to NADP+) [Wang 2015]
Subunits in Ostreococcus sp. 'lucimarinus': homodimer [Wang 2015]; homodimer (2 * 45000, recombinant His6-tagged enzyme, SDS-PAGE) [Wang 2015]
Molecular weight in Ostreococcus sp. 'lucimarinus': 45000 Da [Wang 2015]; 92000 Da (recombinant His6-tagged enzyme, gel filtration) [Wang 2015]
pH optimum in Ostreococcus sp. 'lucimarinus': 8.5 (with Mn2+) [Wang 2015]; 9 (with Mg2+) [Wang 2015]
Temperature optimum in Ostreococcus sp. 'lucimarinus': 40 °C (with Mg2+ or Mn2+) [Wang 2015]
Thermal stability in Ostreococcus sp. 'lucimarinus': 45-50 °C (recombinant OlIDH is stable below 45°C, but its activity rapidly declines as the temperature is raised. Incubation at 45°C for 20 min causes a 28% or 21% loss of activity in the presence of Mg2+ or Mn2+, respectively, whereas incubation at 50°C causes a 91% or 84% loss of activity in the presence of Mg2+ or Mn2+, respectively) [Wang 2015]
Cloning in Ostreococcus sp. 'lucimarinus': gene icd, sequence comparisons and phylogenetic analysis, recombinant overexpression of wild-type and mutant His6-tagged enzymes in Escherichia coli [Wang 2015]
Purification in Ostreococcus sp. 'lucimarinus': recombinant wild-type and mutant His6-tagged enzymes from Escherichia coli [Wang 2015]
Names used in Ostreococcus sp. 'lucimarinus': OlIDH [Wang 2015]; type II homodimeric NAD-IDH [Wang 2015]

Protein in Pyrococcus furiosus: PF0202 (Q8U488) [Steen 2002, Steen 2001]
Substrates and products in Pyrococcus furiosus: isocitrate + NAD+ -> 2-oxoglutarate + CO2 + NADH + H+ (wild-type enzyme is specific for NAD+, low activity with NADP+ as cofactor, mutant D328K shows dual coenzyme specificity, cofactor preference of mutant D328K/I329Y is shifted from NAD+ to NADP+) [Steen 2002]; isocitrate + NADP+ -> 2-oxoglutarate + CO2 + NADPH + H+ (wild-type enzyme is specific for NAD+, low activity with NADP+ as cofactor, mutant D328K shows dual coenzyme specificity, cofactor preference of mutant D328K/I329Y is shifted from NAD+ to NADP+) [Steen 2002]; isocitrate + NAD+ -> 2-oxoglutarate + CO2 + NADH + H+ (low activity with NADP+. Km-value for NADP+ is about 65fold higher than the KM-value for NAD+) [Steen 2001]
Cofactors in Pyrococcus furiosus: NAD+ (wild-type enzyme is specific for NAD+, low activity with NADP+ as cofactor, mutant D328K shows dual coenzyme specificity, cofactor preference of mutant D328K/I329Y is shifted from NAD+ to NADP+) [Steen 2002]; NADP+ (wild-type enzyme is specific for NAD+, low activity with NADP+ as cofactor, mutant D328K shows dual coenzyme specificity, cofactor preference of mutant D328K/I329Y is shifted from NAD+ to NADP+) [Steen 2002]
KM in Pyrococcus furiosus: 0.066 mM for NAD+ (pH 8.0, 70°C, mutant enzyme D328K) [Steen 2002]; 0.068 mM for NAD+ (pH 8.0, 70°C, wild-type enzyme) [Steen 2002]; 0.162 mM for NADP+ (pH 8.0, 70°C, mutant enzyme D328K) [Steen 2002]; 0.211 mM for NADP+ (pH 8.0, 70°C, mutant enzyme D328K/I329Y) [Steen 2002]; 0.336 mM for NAD+ (pH 8.0, 70°C, mutant enzyme D328K/I329Y) [Steen 2002]; 4.44 mM for NADP+ (pH 8.0, 70°C, wild-type enzyme) [Steen 2002]; 0.0683 mM for NAD+ (pH 8.0, 70°C, the Km-value for NADP+ is about 65fold higher than the KM-value for NAD+) [Steen 2001]
kcat in Pyrococcus furiosus: 60.4 s-1 for NAD+ (pH 8.0, 70°C, wild-type enzyme) [Steen 2002]; 93 s-1 for NADP+ (pH 8.0, 70°C, wild-type enzyme) [Steen 2002]; 103.4 s-1 for NAD+ (pH 8.0, 70°C, mutant enzyme D328K) [Steen 2002]; 105.6 s-1 for NAD+ (pH 8.0, 70°C, mutant enzyme D328K/I329Y) [Steen 2002]; 133 s-1 for NADP+ (pH 8.0, 70°C, mutant enzyme D328K) [Steen 2002]; 168 s-1 for NADP+ (pH 8.0, 70°C, mutant enzyme D328K/I329Y) [Steen 2002]
kcat/KM in Pyrococcus furiosus: 20.9 mM-1 s-1 for NADP+ (pH 8.0, 70°C, wild-type enzyme) [Steen 2002]; 314 mM-1 s-1 for NAD+ (pH 8.0, 70°C, mutant enzyme D328K/I329Y) [Steen 2002]; 796 mM-1 s-1 for NADP+ (pH 8.0, 70°C, mutant enzyme D328K/I329Y) [Steen 2002]; 821 mM-1 s-1 for NADP+ (pH 8.0, 70°C, mutant enzyme D328K) [Steen 2002]; 888 mM-1 s-1 for NAD+ (pH 8.0, 70°C, wild-type enzyme) [Steen 2002]; 1567 mM-1 s-1 for NAD+ (pH 8.0, 70°C, mutant enzyme D328K) [Steen 2002]
Variants in Pyrococcus furiosus: D328K (the mutant shows dual coenzyme specificity) [Steen 2002]; D328K/I329Y (introduction of the double mutation shifts the cofactor preference from NAD+ to NADP+) [Steen 2002]
Subunits in Pyrococcus furiosus: homodimer (2 * 44300, calculated from sequence) [Steen 2001]
Molecular weight in Pyrococcus furiosus: 44300 Da (2 * 44300, calculated from sequence) [Steen 2001]; 70000 Da (analytical ultracentrifugation) [Steen 2001]
pH optimum in Pyrococcus furiosus: 8 (assay at) [Steen 2002]
Temperature optimum in Pyrococcus furiosus: 70 °C (assay at) [Steen 2002]; 95 °C (above) [Steen 2001]
Temperature range in Pyrococcus furiosus: 80-95 °C (activity at 80°C is about 50% compared to the activity at 90°C) [Steen 2002]
Thermal stability in Pyrococcus furiosus: 102 °C (the apparent melting temperature is 102.3°C, mutant enzyme D328K) [Steen 2002]; 103 °C (the apparent melting temperature is 102.9°C, mutant enzyme D328K/I329Y) [Steen 2002]; 104 °C (the apparent melting temperature is 103.7°C, wild-type enzyme) [Steen 2002]; thermal denaturation is an irreversible process [Steen 2001]; 104 °C (the Tm-value is 103.7°C) [Steen 2001]
Names used in Pyrococcus furiosus: NAD-IDH [Steen 2002, Steen 2001]; PF0202 [Steen 2001]

References:
[Plaut 1963] Plaut, G.W.E. Isocitrate dehydrogenase (1963), The Enzymes, 2nd Ed. (Boyer, P. D. , Lardy, H. , Myrbäck, K. , eds. ), 7, 105-126.
[McIntosh 1997] McIntosh, C.A. Partial purification and characteristics of membrane-associated NAD+-dependent isocitrate dehydrogenase activity from etiolated pea mitochondria (1997), Plant Sci., 129, 9-20.
[Igamberdiev 2003] Igamberdiev, A.U.; Gardestrom, P. Regulation of NAD- and NADP-dependent isocitrate dehydrogenases by reduction levels of pyridine nucleotides in mitochondria and cytosol of pea leaves (2003), Biochim. Biophys. Acta, 1606, 117-125.
[Pinheiro de Carvalho 2003] Pinheiro de Carvalho, M.A.A.; Popova, T.N.; Dos Santos, T.M.M.; Zherebtsov, N.A. Effect of metabolites of gamma-aminobutyric shunt on activities of NAD- and NADP-isocitrate dehydrogenases and aconitate hydratase from higher plants (2003), Biol. Bull., 30, 236-242.
[Steen 2002] Steen, I.H.; Lien, T.; Madsen, M.S.; Birkeland, N.K. Identification of cofactor discrimination sites in NAD-isocitrate dehydrogenase from Pyrococcus furiosus (2002), Arch. Microbiol., 178, 297-300.
[Steen 2001] Steen, I.H.; Madern, D.; Karlström, M.; Lien, T.; Ladenstein, R.; Birkeland, N.K. Comparison of isocitrate dehydrogenase from three hyperthermophiles reveals differences in thermostability, cofactor specificity, oligomeric state, and phylogenetic affiliation (2001), J. Biol. Chem., 276, 43924-43931.
[Tang 2015] Tang, W.G.; Song, P.; Cao, Z.Y.; Wang, P.; Zhu, G.P. A unique homodimeric NAD+-linked isocitrate dehydrogenase from the smallest autotrophic eukaryote Ostreococcus tauri (2015), FASEB J., 29, 2462-2472.
[Wang 2015] Wang, P.; Lv, C.; Zhu, G. Novel type II and monomeric NAD+ specific isocitrate dehydrogenases: phylogenetic affinity, enzymatic characterization, and evolutionary implication (2015), Sci. Rep., 5, 9150.
[Wang 2019] Wang, P.; Chen, X.; Yang, J.; Pei, Y.; Bian, M.; Zhu, G. Characterization of the nicotinamide adenine dinucleotides (NAD+ and NADP+) binding sites of the monomeric isocitrate dehydrogenases from Campylobacter species (2019), Biochimie, 160, 148-155 .
[Lv 2018] Lv, P.; Tang, W.; Wang, P.; Cao, Z.; Zhu, G. Enzymatic characterization and functional implication of two structurally different isocitrate dehydrogenases from Xylella fastidiosa (2018), Biotechnol. Appl. Biochem., 65, 230-237 .
[Huang 2020] Huang, S.P.; Zhou, L.C.; Wen, B.; Wang, P.; Zhu, G.P. Biochemical characterization and crystal structure of a novel NAD+-dependent isocitrate dehydrogenase from Phaeodactylum tricornutum (2020), Int. J. Mol. Sci., 21, 5915 .